MNXR119804: palmitoyl-[glycerolipid] 7-desaturase

Reaction: 1-acyl,2-(7Z)-hexadecenoate-monogalactosyldiacylglycerol + 2 an oxidized ferredoxin [iron-sulfur] cluster + 2 H2O = 1-acyl,2-palmitoyl-monogalactosyldiacylglycerol + 2 a reduced ferredoxin [iron-sulfur] cluster + O2
Not balanced or not checked.
Compounds:
- 1-acyl,2-(7Z)-hexadecenoate-monogalactosyldiacylglycerol (MNXM147669; metacycM:CPD-17296), C26H45O10*, charge 0, SMILES [*]C(=O)OC[C@H](CO[C@@H]1O[C@H](CO)[C@H](O)[C@H](O)[C@H]1O)OC(=O)CCCCC/C=C\CCCCCCCC
- an oxidized ferredoxin [iron-sulfur] cluster (MNXM178; metacycM:Oxidized-ferredoxins), Fe2S2*8, charge 2, SMILES [*][*][Fe+3]1([*][*])[S-2][Fe+3]([*][*])([*][*])[S-2]1
- H2O (WATER; mnx:WATER), H2O, charge 0, SMILES [H]O[H]
- 1-acyl,2-palmitoyl-monogalactosyldiacylglycerol (MNXM148593; metacycM:CPD-17295), C26H47O10*, charge 0, SMILES [*]C(=O)OC[C@H](CO[C@@H]1O[C@H](CO)[C@H](O)[C@H](O)[C@H]1O)OC(=O)CCCCCCCCCCCCCCC
- a reduced ferredoxin [iron-sulfur] cluster (MNXM169; metacycM:Reduced-ferredoxins), Fe2S2*8, charge 1, SMILES [*][*][Fe+2]1([*][*])[S-2][Fe+3]([*][*])([*][*])[S-2]1
- O2 (MNXM735438; chebi:15379), O2, charge 0, SMILES O=O
EC numbers: 1.14.19.42 (palmitoyl-[glycerolipid] 7-desaturase)

The same reaction in each source database:
- MetaCyc RXN-16050: 1-acyl,2-palmitoyl-monogalactosyldiacylglycerol + dioxygen + 2 a reduced ferredoxin [iron-sulfur] cluster + 2 H+ => 1-acyl,2-(7Z)-hexadecenoate-monogalactosyldiacylglycerol + 2 H2O + 2 an oxidized ferredoxin [iron-sulfur] cluster
